Myostatin (Mstn) pathway
COPD elicits remodeling of the diaphragm and vastus lateralis muscles in humans. Sanford Levine, et al. J Appl Physiol (1985). 2013 May 1;114(9):1235-1245. PMC3656432, F4

Overview of the myostatin (Mstn) pathway. The schematic shows that Mstn upregulates genes coding for components of the ubiquitin-proteasome pathway via FOXO and Smad3 signaling pathways. Additionally, the increased level of FOXO transcription factors decreases protein synthesis (see ). ActRIIB, activin receptor type IIB. See text for description. [Reproduced, with permission, from Ref. .]

Text mining of the figure suggests these Homo sapiens genes: MSTN, SMAD3, SMAD4
